Compound: Leucomethylene blue
KEGG compound C05721
Also called: Reduced methylene blue

[Properties]
Formula: C16H19N3S
Exact mass: 285.13
Mol weight: 285.4072

[Comment]
Methylene blue
Same as: D11427

[Cross-references]
CAS: 613-11-6
PubChem: 8026
ChEBI: 134180
